EC 1.14.13.209: salicyloyl-CoA 5-hydroxylase (BRENDA)
Synonyms: salicylyl-CoA 5-hydroxylase, sdgC
MetaCyc pathways: salicylate degradation IV

Protein:
- sdgC (Q7X281); Streptomyces sp. [Ishiyama 2004]

Natural substrates and products:
- 2-hydroxybenzoyl-CoA + NADH + H+ + O2 -> gentisyl-CoA + NAD+ + H2O; Streptomyces sp. [Ishiyama 2004]

Substrates and products:
- direct conversion of salicylate to gentisate is not observed; Streptomyces sp. [Ishiyama 2004]

Cofactors:
- NADH (required, neither NADPH nor FAD can replace NADH); Streptomyces sp. [Ishiyama 2004]

Subunits:
- x * 56600, calculated from amino acid sequence; Streptomyces sp. [Ishiyama 2004]

Molecular weight:
- 56600 Da (x * 56600, calculated from amino acid sequence); Streptomyces sp. [Ishiyama 2004]

Cloning:
- expressed in Streptomyces lividans TK64 and Escherichia coli DH10B cells; Streptomyces sp. [Ishiyama 2004]

Names used:
- salicylyl-CoA 5-hydroxylase; Streptomyces sp. [Ishiyama 2004]
- sdgC; Streptomyces sp. [Ishiyama 2004]

References:
[Ishiyama 2004] Ishiyama, D.; Vujaklija, D.; Davies, J. Novel pathway of salicylate degradation by Streptomyces sp. strain WA46 (2004), Appl. Environ. Microbiol., 70, 1297-1306.